TSEN2 (Homo sapiens): relations recorded in Comparative Toxicogenomics Database

TSEN2 is affected by 17beta-estradiol [PMID 31614463, 36828454]; Copper [PMID 20971185]; FR900359 [PMID 37730182]; N(alpha)-methyl-L-tryptophan [PMID 31054353]; acrylamide [PMID 32763439]; aflatoxin B1 [PMID 27153756]; all-trans-retinoic acid [PMID 33167477]; aristolochic acid A [PMID 33212167]; atrazine [PMID 22378314]; avobenzone [PMID 31016361]; benzo[a]pyrene [PMID 27901495, 30157460]; benzo[a]pyrene diol epoxide I [PMID 19150397]; bisphenol A [PMID 31601247, 36828454]; caffeine [PMID 35688186]; cobalt dichloride [PMID 19320972]; copper(II) sulfate [PMID 19549813]; cyclosporin A [PMID 25562108]; disodium selenite [PMID 18175754]; ethyl methanesulfonate [PMID 23649840]; flucloxacillin; formaldehyde [PMID 23649840]; fulvestrant [PMID 31601247]; irinotecan [PMID 20185912]; leflunomide [PMID 28988120]; methyl methanesulfonate [PMID 23649840].
TSEN2 is affected by methylarsonous acid [PMID 23487506]; methylmercury chloride [PMID 23103053, 28001369]; paracetamol [PMID 29067470]; silicon dioxide [PMID 25895662]; urethane [PMID 28818685]; valproic acid [PMID 17292431, 25979313, 29154799]; zearalenone [PMID 36828454].